Organism: Blochmanniella pennsylvanica (strain BPEN)

Sub-pathway: 7,8-dihydroneopterin triphosphate from GTP
Step 1 of 1: GTP cyclohydrolase 1, gene folE (BPEN_487), UniProt Q492J7, EC 3.5.4.16
  GTP + H2O = 7,8-dihydroneopterin 3'-triphosphate + formate + H(+) [RHEA:17473]
  Evidence for the pathway: by sequence model

Pathway: 7,8-dihydroneopterin triphosphate biosynthesis (cofactor biosynthesis) in Blochmanniella pennsylvanica (strain BPEN).
